rebaudioside A
Mus musculus, Comparative Toxicogenomics Database, MeSH C025474

Interactions in context:
- rebaudioside A affects the reaction [[LEP protein co-treated with LDLR protein] affects the expression of ACOX1 mRNA] (PMID 25554529)
- rebaudioside A affects the reaction [[LEP protein co-treated with LDLR protein] affects the expression of CAT mRNA] (PMID 25554529)
- rebaudioside A affects the reaction [[LEP protein co-treated with LDLR protein] affects the expression of CPT1A mRNA] (PMID 25554529)
- rebaudioside A affects the reaction [[LEP protein co-treated with LDLR protein] affects the expression of DGAT2 mRNA] (PMID 25554529)
- rebaudioside A affects the reaction [[LEP protein co-treated with LDLR protein] affects the expression of FOXO1 mRNA] (PMID 25554529)
- rebaudioside A affects the reaction [[LEP protein co-treated with LDLR protein] affects the expression of G6PC1 mRNA] (PMID 25554529)
- rebaudioside A affects the reaction [[LEP protein co-treated with LDLR protein] affects the expression of INSR mRNA] (PMID 25554529)
- rebaudioside A affects the reaction [[LEP protein co-treated with LDLR protein] affects the expression of IRS1 mRNA] (PMID 25554529)
- rebaudioside A affects the reaction [[LEP protein co-treated with LDLR protein] affects the expression of IRS2 mRNA] (PMID 25554529)
- rebaudioside A affects the reaction [[LEP protein co-treated with LDLR protein] affects the expression of LIPC mRNA] (PMID 25554529)
- rebaudioside A affects the reaction [[LEP protein co-treated with LDLR protein] affects the expression of MTOR mRNA] (PMID 25554529)
- rebaudioside A affects the reaction [[LEP protein co-treated with LDLR protein] affects the expression of NFKB1 mRNA] (PMID 25554529)
- rebaudioside A affects the reaction [[LEP protein co-treated with LDLR protein] affects the expression of NFKBIA mRNA] (PMID 25554529)
- rebaudioside A affects the reaction [[LEP protein co-treated with LDLR protein] affects the expression of PCK1 mRNA] (PMID 25554529)
- rebaudioside A affects the reaction [[LEP protein co-treated with LDLR protein] affects the expression of PPARA mRNA] (PMID 25554529)
- rebaudioside A affects the reaction [[LEP protein co-treated with LDLR protein] affects the expression of PPARD mRNA] (PMID 25554529)
- rebaudioside A affects the reaction [[LEP protein co-treated with LDLR protein] affects the expression of PPARGC1A mRNA] (PMID 25554529)
- rebaudioside A affects the reaction [[LEP protein co-treated with LDLR protein] affects the expression of PPARG mRNA] (PMID 25554529)
- rebaudioside A affects the reaction [[LEP protein co-treated with LDLR protein] affects the expression of SCD1 mRNA] (PMID 25554529)
- rebaudioside A affects the reaction [[LEP protein co-treated with LDLR protein] affects the expression of SIRT1 mRNA] (PMID 25554529)
- rebaudioside A affects the reaction [[LEP protein co-treated with LDLR protein] affects the expression of SLC27A1 mRNA] (PMID 25554529)
- rebaudioside A affects the reaction [[LEP protein co-treated with LDLR protein] affects the expression of SLC2A2 mRNA] (PMID 25554529)
- rebaudioside A affects the reaction [[LEP protein co-treated with LDLR protein] affects the expression of SOD2 mRNA] (PMID 25554529)
